Sodium nifurstyrenate
KEGG drug D02538

Properties
Formula: C13H8NO5. Na
Exact mass: 281.0300
Mol weight: 281.20

Efficacy
Anti-infective (veterinary)

Class
Antibacterial
DG01553  5-Nitrofuran antibacterial

Classification
Drug groups > Antibacterial > DG01553  5-Nitrofuran antibacterial
Antimicrobials > Antibacterials > Bactericidal action > 5-Nitrofurans

Comment
veterinary medicine

Cross-references
CAS: 54992-23-3
PubChem: 17396709
ChEBI: 234143
LigandBox: D02538
NIKKAJI: J710B
